LINC01618 (Homo sapiens): relations recorded in Comparative Toxicogenomics Database

LINC01618 is affected by bisphenol A [PMID 31601247].